# Hypophosphatemic rickets
KEGG disease H00214
Category: Inherited metabolic disorder

Hypophosphataemic rickets, also known as vitamin D resistant rickets, is a group of genetic disorders characterized by defective reabsorption of inorganic phosphorus by the renal tubules resulting in hypophosphatemia and rickets associated with mineralization defect. Fibroblast growth factor-23 (FGF23) regulates phosphate reabsorption in the kidney and therefore plays an essential role in phosphate balance in humans. There is a host of defects that ultimately lead to excess FGF23 levels and thereby cause renal phosphate wasting and hypophosphatemic rickets.

Genes:
* (XLHR) PHEX (phosphate regulating endopeptidase X-linked)
* (XLRH) CLCN5 (chloride voltage-gated channel 5)
* (ADHR) FGF23 (fibroblast growth factor 23)
* (ARHR1) DMP1 (dentin matrix acidic phosphoprotein 1)
* (ARHR2) ENPP1 (ectonucleotide pyrophosphatase/phosphodiesterase 1)
* (HHRH) SLC34A3 (solute carrier family 34 member 3)

Pathways:
* Parathyroid hormone synthesis, secretion and action (hsa04928)

Networks:
* Hormone/cytokine signaling (nt06325)

Subgroups:
* X-linked dominant hypophosphatemic rickets (XLH)
* X-linked recessive hypophosphatemic rickets (XLRH)
* Autosomal dominant hypophosphatemic rickets (ADHR)
* Autosomal recessive hypophosphatemic rickets (ARHR)
* Hereditary hypophophatemic rickets with hypercalciuria (HHRH)

Classification:
* Human diseases in ICD-11 classification > 05 Endocrine, nutritional or metabolic diseases > Metabolic disorders > Disorders of metabolite absorption or transport > 5C63  Disorders of vitamin or non-protein cofactor absorption or transport
* Pathway-based classification of diseases > Endocrine system > nt06325  Hormone/cytokine signaling

Cross-references:
* ICD-11: 5C63.22
* MeSH: D063730 D053098
* OMIM: 307800 300554 193100 241520 613312 241530

References:
* Pettifor JM. What's new in hypophosphataemic rickets? Eur J Pediatr 167:493-9 (2008) doi:10.1007/s00431-007-0662-1
* de Menezes Filho H et al. Hypophosphatemic rickets and osteomalacia. Arq Bras Endocrinol Metabol 50:802-13 (2006) doi:10.1590/S0004-27302006000400025
* A gene (PEX) with homologies to endopeptidases is mutated in patients with X-linked hypophosphatemic rickets. The HYP Consortium. Nat Genet 11:130-6 (1995) PMID:7550339 [PHEX]
* Lloyd SE et al. A common molecular basis for three inherited kidney stone diseases. Nature 379:445-9 (1996) PMID:8559248 [CLCN5]
* Autosomal dominant hypophosphataemic rickets is associated with mutations in FGF23. Nat Genet 26:345-8 (2000) PMID:11062477 [FGF23]
* Lorenz-Depiereux B et al. DMP1 mutations in autosomal recessive hypophosphatemia implicate a bone matrix protein in the regulation of phosphate homeostasis. Nat Genet 38:1248-50 (2006) PMID:17033625 [DMP1]
* Levy-Litan V et al. Autosomal-recessive hypophosphatemic rickets is associated with an inactivation mutation in the ENPP1 gene. Am J Hum Genet 86:273-8 (2010) PMID:20137772 [ENPP1]
* Lorenz-Depiereux B et al. Hereditary hypophosphatemic rickets with hypercalciuria is caused by mutations in the sodium-phosphate cotransporter gene SLC34A3. Am J Hum Genet 78:193-201 (2006) PMID:16358215 [SLC34A3]
